Actn3 (MGI:MGI:99678)
Organism: Mus musculus
Type: Gene Ontology causal activity model

Annotated activities:
- Actn3 has actin filament binding [author statement supported by traceable reference: PMID 8618961]
- Actn3 acts causally upstream of or within muscle contraction [author statement supported by traceable reference: PMID 8618961]
- Actn3 has protein binding; input Alms1 [physical interaction: PMID 22693585]
- Actn3 has protein binding; input Myoz2 [physical interaction: PMID 11114196]
- Actn3 has protein-macromolecule adaptor activity [author statement supported by traceable reference: PMID 8618961]
Other statements:
- Actn3 (located in Z disc (part of cardiac muscle cell)) [direct assay: PMID 20215401]
- Actn3 (located in Z disc) [direct assay: PMID 20368620]
- Actn3 (located in sarcomere (part of cardiac muscle cell)) [direct assay: PMID 24840128]
- Actn3 (located in sarcomere) [direct assay: PMID 16585392]
- Actn3 (located in striated muscle thin filament) [author statement supported by traceable reference: PMID 8618961]